Regulog: Zur - Thermotogales
Species: Thermotogales
Database: RegPrecise 3
Biological process: Zinc homeostasis
Effector: Zinc ion, (Zn2+)
Regulator family: FUR
Regulator type: Transcription factor
Regulation mode: repressor
Genomes: Thermotoga sp. RQ2 (6 genes); Thermotoga maritima MSB8 (6 genes); Thermotoga neapolitana DSM 4359 (6 genes); Fervidobacterium nodosum Rt17-B1 (3 genes); Thermotoga petrophila RKU-1 (6 genes); Thermosipho melanesiensis BI429 (4 genes); Petrotoga mobilis SJ95 (4 genes); Thermosipho africanus TCF52B (4 genes); Thermotoga naphthophila RKU-10 (6 genes)
Most common sites: TTGCAAATGCTTTGCATTTGCAG, ATGAAAATGATTTTCATTTTCAA, ATGCAAATGATTTGCATTTTCAA, ATGCTTATGCAAATCAGTTGCAA, TTGCAAAAACAAATCGTTTGCAT, ATGCAAATGATTTGCATTTGCAA

Regulated gene orthologs, most conserved first:
- znuA (Zinc uptake ABC transport system, zinc-binding protein): 9 of 9 genomes (TRQ2_0824, TM0123, CTN_0566, Fnod_0860, Tpet_0801, Tmel_0433, Pmob_0989, THA_726, Tnap_0753)
- znuC (Zinc uptake ABC transport system, ATP-binding protein): 9 of 9 genomes (TRQ2_0823, TM0124, CTN_0565, Fnod_0859, Tpet_0800, Tmel_0434, Pmob_0988, THA_727, Tnap_0754)
- znuB (Zinc uptake ABC transport system, permease protein): 9 of 9 genomes (TRQ2_0822, TM0125, CTN_0564, Fnod_0858, Tpet_0799, Tmel_0435, Pmob_0987, THA_728, Tnap_0755)
- zur (Zinc uptake transcriptional regulator, Fur family): 8 of 9 genomes (TRQ2_0825, TM0122, CTN_0567, Tpet_0802, Tmel_0432, Pmob_0990, THA_725, Tnap_0752)
- znuR (predicted zinc uptake two-component system response regulator, OmpR family): 5 of 9 genomes (TRQ2_0821, TM0126, CTN_0563, Tpet_0798, Tnap_0756)
- znuS (predicted zinc uptake two-component system histidine kinase): 5 of 9 genomes (TRQ2_0820, TM0127, CTN_0562, Tpet_0797, Tnap_0757)
